MNXR194946: cholesterol-5,6-oxide hydrolase

Reaction: 5alpha-Cholestane-3beta,5,6alpha-triol (MNXM1137299) = 5,6alpha-epoxy-5alpha-cholestan-3beta-ol (MNXM3503) + H2O (WATER)
Not balanced or not checked.
Compounds:
- 5alpha-Cholestane-3beta,5,6alpha-triol (MNXM1137299; sabiorkM:31633)
- 5,6alpha-epoxy-5alpha-cholestan-3beta-ol (MNXM3503; chebi:49305), C27H46O2, charge 0, SMILES CC(C)CCC[C@@H](C)[C@H]1CC[C@H]2[C@@H]3C[C@@H]4O[C@@]45C[C@@H](O)CC[C@]5(C)[C@H]3CC[C@]12C
- H2O (WATER; mnx:WATER), H2O, charge 0, SMILES [H]O[H]
EC numbers: 3.3.2.11 (cholesterol-5,6-oxide hydrolase)

The same reaction in each source database:
- SABIO-RK 15512: H2O + Cholesterol-5alpha,6alpha-epoxide = 5alpha-Cholestane-3beta,5,6alpha-triol
